Depiction of prasugrel metabolic pathway
Genetic determinants of P2Y12 inhibitors and clinical implications. Larisa H. Cavallari, et al. Interv Cardiol Clin. ;6(1):141-149. PMC5134418, F2

Automatic matches of the figure's words to Homo sapiens gene names (unchecked): CYP2B6, CYP2C9, CYP2C19, CYP2D6, CYP3A4
